Organism: Homo sapiens
Source: DIANA-TarBase

Experimentally supported targets (13):
AZIN1, CCDC18, CD274, COL9A2, EFL1, IRF4, MYC, PNPT1, RASGRF1, RIOX2, SUSD6, WDR81, ZDHHC20

microRNA: hsa-miR-3157-5p
